MNXR194328: reaction in the MetaNetX namespace

Reaction: (3Z)-hex-3-en-1-ol + benzoyl-CoA = (3Z)-hex-3-en-1-yl benzoate + CoA
Mass and charge balanced.
Compounds:
- (3Z)-hex-3-en-1-ol (MNXM1108072; chebi:28857), C6H12O, charge 0, SMILES CC/C=C\CCO
- benzoyl-CoA (MNXM1363941; chebi:57369), C28H36N7O17P3S, charge -4, SMILES CC(C)(COP(=O)([O-])OP(=O)([O-])OC[C@H]1O[C@@H](N2C=NC3=C2N=CN=C3N)[C@H](O)[C@@H]1OP(=O)([O-])[O-])[C@@H](O)C(=O)NCCC(=O)NCCSC(=O)C1=CC=CC=C1
- (3Z)-hex-3-en-1-yl benzoate (MNXM120580; chebi:156235), C13H16O2, charge 0, SMILES CC/C=C\CCOC(=O)C1=CC=CC=C1
- CoA (MNXM727276; chebi:57287), C21H32N7O16P3S, charge -4, SMILES CC(C)(COP(=O)([O-])OP(=O)([O-])OC[C@H]1O[C@@H](N2C=NC3=C2N=CN=C3N)[C@H](O)[C@@H]1OP(=O)([O-])[O-])[C@@H](O)C(=O)NCCC(=O)NCCS

The same reaction in each source database:
- Rhea 64848: (3Z)-hex-3-en-1-ol + benzoyl-CoA = (3Z)-hex-3-en-1-yl benzoate + CoA
